Reaction: L-metanephrine:oxygen oxidoreductase (deaminating) (flavin-containing)
KEGG reaction R04894

## Equation
L-Metanephrine + H2O + Oxygen <=> 3-Methoxy-4-hydroxyphenylglycolaldehyde + Hydrogen peroxide + Methylamine

## Compounds
H2O (C00001, H2O)
Oxygen (C00007, O2)
Hydrogen peroxide (C00027, H2O2)
Methylamine (C00218, CH5N)
3-Methoxy-4-hydroxyphenylglycolaldehyde (C05583, C9H10O4)
L-Metanephrine (C05588, C10H15NO3)

## Substrate-product pairs
Methylamine / L-Metanephrine (RC00807)
3-Methoxy-4-hydroxyphenylglycolaldehyde / L-Metanephrine (RC00808)
Oxygen / Hydrogen peroxide (RC02755)

## Pathways
Tyrosine metabolism (map00350)
Metabolic pathways (map01100)

## Enzymes
monoamine oxidase (EC 1.4.3.4)

## Orthologs
monoamine oxidase (MAO, aofH, K00274): human MAOA, MAOB
